Pathway figure: TAG production
Paper: Effects of type I Diacylglycerol O-acyltransferase (DGAT1) genes on soybean (Glycine max L.) seed composition. Sepideh Torabi, et al. Sci Rep. 2021;11:2556. PMC7844222, Figure 1
Possible Homo sapiens genes, matched automatically to the figure's text: PPAT, REG3A, DGAT2, DGAT1

Caption: A schematic representation of TAG production. (a) acyl-CoA independent acylation. (b) acyl-CoA dependent acylation (Kennedy Pathway). The acyl-CoA dependent acylation is shown as the central route for TAG synthesis (Thicker line); however, Acyl CoA independent acylation has also significant role in TAG production. (c) Triacylglycerol structure composed of Glycerol and three fatty acids, which are attached by an ester bond (red color).
